cyclohexyl methylphosphonofluoridate
Macaca fascicularis, Comparative Toxicogenomics Database, MeSH C053914

Cyclohexyl methylphosphonofluoridate results in decreased activity of protein:
- ACHE (PMID 18555982)

Interactions in context:
- asoxime chloride inhibits the reaction [cyclohexyl methylphosphonofluoridate results in decreased activity of ACHE protein] (PMID 18555982)
- HLo 7 inhibits the reaction [cyclohexyl methylphosphonofluoridate results in decreased activity of ACHE protein] (PMID 18555982)
- N,N'-monomethylenebis(pyridiniumaldoxime) inhibits the reaction [cyclohexyl methylphosphonofluoridate results in decreased activity of ACHE protein] (PMID 18555982, 20888357)
- Pralidoxime Compounds inhibits the reaction [cyclohexyl methylphosphonofluoridate results in decreased activity of ACHE protein] (PMID 18555982)
